Organism: Eschscholzia californica (California poppy)

Sub-pathway: (S)-scoulerine from (S)-reticuline
Step 1 of 1: Reticuline oxidase, gene BBE1, UniProt P30986, EC 1.21.3.3
  (S)-reticuline + O2 = (S)-scoulerine + H2O2 + H(+) [RHEA:19885]
  Cofactors: FAD, a metal cation
  Location: Cytoplasmic vesicle

Pathway: (S)-scoulerine biosynthesis (alkaloid biosynthesis) in Eschscholzia californica (California poppy).
